MNXR194135: reaction in the MetaNetX namespace

Reaction: UDP (MNXM1102128) + zolarsartan-1-N-beta-D-glucuronide (MNXM1114766) = UDP-alpha-D-glucuronate (MNXM1104890) + zolasartan (MNXM1114764)
Mass and charge balanced.
Compounds:
- UDP (MNXM1102128; chebi:58223), C9H11N2O12P2, charge -3, SMILES O=C1C=CN([C@@H]2O[C@H](COP(=O)([O-])OP(=O)([O-])[O-])[C@@H](O)[C@H]2O)C(=O)N1
- zolarsartan-1-N-beta-D-glucuronide (MNXM1114766; chebi:149527), C30H26BrClN6O9, charge -2, SMILES CCCCC1=NC(Cl)=C(C(=O)[O-])N1CC1=CC=C2OC(C3=CC=CC=C3C3=NN=NN3[C@@H]3O[C@H](C(=O)[O-])[C@@H](O)[C@H](O)[C@H]3O)=C(Br)C2=C1
- UDP-alpha-D-glucuronate (MNXM1104890; chebi:58052), C15H19N2O18P2, charge -3, SMILES O=C1C=CN([C@@H]2O[C@H](COP(=O)([O-])OP(=O)([O-])O[C@H]3O[C@H](C(=O)[O-])[C@@H](O)[C@H](O)[C@H]3O)[C@@H](O)[C@H]2O)C(=O)N1
- zolasartan (MNXM1114764; chebi:149524), C24H18BrClN6O3, charge -2, SMILES CCCCC1=NC(Cl)=C(C(=O)[O-])N1CC1=CC=C2OC(C3=CC=CC=C3C3=NN=N[N-]3)=C(Br)C2=C1

The same reaction in each source database:
- Rhea 63744: zolasartan + UDP-alpha-D-glucuronate = zolarsartan-1-N-beta-D-glucuronide + UDP
